N-acetylmuramyl-L-alanyl-D-isoglutamine (cpd38989) in ModelSEED biochemistry

formula C19H31N4O11, charge -1; SMILES CC(=O)N[C@H]1C(O)O[C@H](CO)[C@@H](O)[C@@H]1O[C@H](C)C(=O)N[C@@H](C)C(=O)N[C@H](CCC(=O)[O-])C(N)=O; InChIKey BSOQXXWZTUDTEL-QAQREVAFSA-M

ChEBI 155830

Formed in:
- H+ [outside] + N-acetylmuramyl-L-alanyl-D-isoglutamine [outside] <=> H+ [inside] + N-acetylmuramyl-L-alanyl-D-isoglutamine [inside] (rxn55677)